SynGO synapse annotation of WNT3A
Organism: Homo sapiens
Type: Gene Ontology causal activity model
Rationale: Fig.5: "Wnt-3a induces presynaptic differentiation in cultured hippocampal neurons mediated by the Fz1 receptor." [Fig.6: "Wnt-3a stimulates synaptic vesicle release in mature cultured hippocampal neurons"]. Experimental description: - "Rat hippocampal cultures were prepared as described previously [42,43]." - Species of Wnt3a is human (traced back via supplier R&D systems)
Gene products: WNT3A

Annotated activities:
1. activity of WNT3A [PMID 19883499]
   part of: regulation of presynapse assembly (occurs in hippocampal formation) [PMID 19883499]